# Isoleucine--tRNA ligase, cytoplasmic (IARS, UniProt P41252)

Organism: Homo sapiens
EC: 6.1.1.5

## Reactions catalysed
Adenosine triphosphate + L-Isoleucine + tRNA(Ile) => Adenosine monophosphate + Pyrophosphate + L-Isoleucyl-tRNA(Ile)